Organism: Mus musculus
Source: TRRUST v2
Content: regulatory links found by sentence-based text mining and checked by hand

Activated targets (2):
- Axin2 (axin 2): PMID 19074834
- Hoxa9 (homeobox A9): PMID 19228930, 17183676

Repressed targets (2):
- Gli1 (GLI-Kruppel family member GLI1): PMID 23928057
- Jund (jun D proto-oncogene, AP-1 transcription factor subunit): PMID 22327296

Targets, direction not stated (5):
- Ezh2 (enhancer of zeste 2 polycomb repressive complex 2 subunit): PMID 23349306
- Gbx2 (gastrulation brain homeobox 2): PMID 23579270
- Mafa (MAF bZIP transcription factor A): PMID 24157940
- Suv39h1 (suppressor of variegation 3-9 1): PMID 23579270
- Yap1 (yes-associated protein 1): PMID 24101467

Transcription factor: Men1 (multiple endocrine neoplasia 1)
